Organism: Corynebacterium jeikeium (strain K411)

Sub-pathway: UDP from UMP (UMPK route)
Step 1 of 1: Uridylate kinase, gene pyrH (jk1173), UniProt Q4JV20, EC 2.7.4.22
  UMP + ATP = UDP + ADP [RHEA:24400]
  Regulation: Inhibited by UTP.
  Location: Cytoplasm
  Evidence for the pathway: by sequence model

Sub-pathway: CTP from UDP
Step 2 of 2: CTP synthase, gene pyrG (jk0871), UniProt Q4JVX2, EC 6.3.4.2
  UTP + L-glutamine + ATP + H2O = CTP + L-glutamate + ADP + phosphate + 2 H(+) [RHEA:26426]
  L-glutamine + H2O = L-glutamate + NH4(+) [RHEA:15889]
  UTP + NH4(+) + ATP = CTP + ADP + phosphate + 2 H(+) [RHEA:16597]
  Regulation: Allosterically activated by GTP, when glutamine is the substrate; GTP has no effect on the reaction when ammonia is the substrate. The allosteric effector GTP functions by stabilizing the protein conformation that binds the tetrahedral intermediate(s) formed during glutamine hydrolysis. Inhibited by the product CTP, via allosteric rather than competitive inhibition.
  Evidence for the pathway: by sequence model

Pathway: CTP biosynthesis via de novo pathway (pyrimidine metabolism) in Corynebacterium jeikeium (strain K411).
